CHRD (chordin)
Signalling relations curated in SPIKE. Organism: Homo sapiens.

Upstream: HHEX regulates (effect not stated) CHRD by transcription regulation [Brickman 2000, PMID 10804173]
Interacts with: TWSG1 (IP) [PMID 16713569]; BMP1 [PMID 20043912]; ZDHHC17 (IP) [PMID 16713569]; ABL1 [PMID 17474147]; ATN1 (IP) [PMID 16713569]; NCK1 [PMID 17474147]